adenine and adenosine salvage II (PW002071)

Organism: Escherichia coli K-12 MG1655
Source: ECMDB

Reactions of these enzymes among the pathway's metabolites
1. Adenosine + Water + Hydrogen Ion => Ammonium + Inosine; enzyme: Adenosine deaminase (add)
2. Inosine + Adenosine triphosphate => Adenosine diphosphate + Hydrogen Ion + Inosinic acid; enzyme: Inosine-guanosine kinase (gsk)

Proteins
Adenosine deaminase (add, b1623, P22333); Inosine-guanosine kinase (gsk, b0477, P0AEW6); Probable adenine permease PurP (purP, b3714, P31466); Purine nucleoside phosphorylase deoD-type (deoD, b4384, P0ABP8)

Metabolites
ADP; Adenine; Adenosine; Adenosine triphosphate; Ammonium; Hydrogen ion; Inosine; Inosinic acid; Phosphate; Ribose-1-phosphate; Water